Regulon: EutR regulon
Organism: Burkholderia xenovorans LB400
Source: RegPrecise 3
Regulator type: Transcription factor
Size: 13 genes in 4 operons
Method: comparative genomics reconstruction; positions are relative to the first gene's start codon
Biological process: Ectoine utilization
Regulator family: GntR/MocR
Regulator locus tag: Bxe_C0055
Regulog: EutR - Burkholderia

Regulated operons:
- eutB-eutC-eutE-doeX-doeC-doeD. Site: AATGAACTAGGACAAT at -158 (score 5.4). Genes: eutB (Bxe_C0056): ectoine utilization protein, threonine dehydratase (EC 4.3.1.19); eutC (Bxe_C0057): ectoine utilization protein EutC; eutE (Bxe_C0058): ectoine utilization protein EutE, deacylase; doeX (Bxe_C0059): Transcriptional regulator, AsnC family; doeC (Bxe_C0060): NAD-dependent aldehyde dehydrogenase; doeD (Bxe_C0061): Gamma-aminobutyrate:alpha-ketoglutarate aminotransferase (EC 2.6.1.19).
- eutD. Sites: ATTGCTCTAGAACAAT at -311 (score 5.2); ATTGAACTAGCACATT at -128 (score 4.9). Genes: eutD (Bxe_C0063): ectoine utilization protein EutD, dipeptidase.
- eutR. Site: AATGCTCTAGGACAAT at -105 (score 5.4). Genes: eutR (Bxe_C0055): Transcriptional regulator of ectoine utilization, GntR family.
- ehuA-ehuB-ehuC-ehuD-eutA. Site: ATTGTTCTAGAGCAAT at -240 (score 5.2). Genes: ehuA (Bxe_C0064): ectoine/hydroxyectoine ABC transporter, ATP-binding protein; ehuB (Bxe_C0065): ectoine/hydroxyectoine ABC transporter, solute-binding protein; ehuC (Bxe_C0066): ectoine/hydroxyectoine ABC transporter, permease protein EhuC; ehuD (Bxe_C0067): ectoine/hydroxyectoine ABC transporter, permease protein EhuD; eutA (Bxe_C0068): ectoine utilization protein, pyridoxal-5'-phosphate-dependent decarboxylase/isomerase.
